A compound

Properties:
Formula: C5H11O9P2R

Reactions:
ATP + Deoxynucleoside 5'-phosphate <=> ADP + this compound (R04267, EC 2.7.4.13)
this compound + Thioredoxin disulfide + H2O <=> Ribonucleoside diphosphate + Thioredoxin (R04294, EC 1.17.4.1)
this compound + Tryparedoxin disulfide + H2O <=> Ribonucleoside diphosphate + Tryparedoxin (R08363, EC 1.17.4.1)
this compound + Trypanothione disulfide + H2O <=> Ribonucleoside diphosphate + Trypanothione (R08364, EC 1.17.4.1)

This compound is 2'-Deoxyribonucleoside diphosphate.
KEGG compound C04232
Also called: 2'-Deoxyribonucleoside 5'-diphosphate

Comment:
Generic compound in reaction hierarchy

Cross-references:
PubChem: 6901
ChEBI: 17955
